Guanfacine
Felis catus, Comparative Toxicogenomics Database, MeSH D016316

Effects on cell and tissue processes:
- Guanfacine results in decreased regulation of blood pressure, in Cardiovascular System (PMID 3006469)
